# The Insect Nodavirus Channel-forming Chain F (Gamma-Peptide) Family (TC 1.A.61)

Transporter Classification Database family. Class 1: Channels/Pores; subclass 1.A: α-Type Channels. 2 transport systems.

1.A.61.1.1  Chain F or gamma-peptide (44aas; 1TMS), membrane active domain (Bong et al., 1999)VirusesChain F of Flock House Nodamura Virus (P12871)
  Substrates: ion, molecule
  Protein: alpha (P12871) - Capsid protein alpha - Nodamura virus (strain Mag115) (NoV) - 1 TMS - Virion
  Structures: 1NOV
  PMIDs: 2798110, 2116525, 15299863
  Pfam: PF01829

1.A.61.1.2  Flock House virus (FHV) capsid protein-α of 407 aas; Its C-terminal 44 aas comprise a lytic peptide, one of the γ-peptides that inserts into endomembranes forming pores. Capsid protein alpha self-assembles to form an icosahedral procapsid with a T=3 symmetry, about 30 nm in diameter, and consisting of 60 capsid proteins trimers. 240 calcium ions are incorporated per capsid during assembly. The capsid encapsulates the two genomic RNAs. Capsid maturation occurs via autoproteolytic cleavage of capsid protein alpha, generating capsid protein beta and the membrane-active peptide gamma. Peptide γ is a membrane-permeabilizing peptide produced during virus maturation, thereby creating the infectious virion. After endocytosis into the host cell, peptide gamma is exposed in endosomes, where it permeabilizes the endosomal membrane, facilitating translocation of viral capsid or RNA into the cytoplasm. Nangia et al. 2019 shed light on the actions of varied forms of the FHV lytic peptide including membrane insertion, trans-membrane stability, peptide oligomerization, water permeation activity and dynamic pore formation.
  Example: α-capsid protein, including the C-terminal γ-peptide of Flock House virus (FHV)
  Substrates: protein, nucleic acid
  Protein: alpha (P12870) - Capsid protein alpha - Flock house virus (FHV) - 1 TMS - Virion
  Structures: 3LOB, 4FSJ, 4FTB, 4FTE, 4FTS, 6ITB, 6ITF